A KEGG ortholog group

## Functional classification
* KEGG Orthology (KO) > Brite Hierarchies > Protein families: metabolism > Cytochrome P450
* Enzymes > 1. Oxidoreductases > 1.14  Acting on paired donors, with incorporation or reduction of molecular oxygen > 1.14.14  With reduced flavin or flavoprotein as one donor, and incorporation of one atom of oxygen into the other donor > 1.14.14.49  12-hydroxyjasmonoyl-L-amino acid 12-hydroxylase
* Cytochrome P450 > Cytochrome P450, plant type > CYP94 family

Name of this ortholog: 12-hydroxyjasmonoyl-L-amino acid 12-hydroxylase / fatty acid hydroxylase
KEGG ortholog K20624
Symbol: CYP94C1
EC: 1.14.14.49

## Genes in model organisms
* Arabidopsis thaliana (thale cress): CYP94C1
* Oryza sativa japonica (Japanese rice): 4338937, 4349792, 4351514, 9271540

## References
* Heitz T et al. Cytochromes P450 CYP94C1 and CYP94B3 catalyze two successive oxidation steps of plant hormone Jasmonoyl-isoleucine for catabolic turnover. J Biol Chem 287:6296-306 (2012) doi:10.1074/jbc.M111.316364
* Kandel S et al. Characterization of a methyl jasmonate and wounding-responsive cytochrome P450 of Arabidopsis thaliana catalyzing dicarboxylic fatty acid formation in vitro. FEBS J 274:5116-27 (2007) doi:10.1111/j.1742-4658.2007.06032.x
